MNXR107214: N-phosphocreatine hydrolase

Reaction: creatine + phosphate = N-phosphocreatine + H2O
Mass and charge balanced.
Compounds:
- creatine (MNXM728947; chebi:57947), C4H9N3O2, charge 0, SMILES CN(CC(=O)[O-])C(N)=[NH2+]
- phosphate (MNXM9; chebi:43474), HO4P, charge -2, SMILES [H]OP(=O)([O-])[O-]
- N-phosphocreatine (MNXM90130; chebi:58092), C4H8N3O5P, charge -2, SMILES CN(CC(=O)[O-])C(=[NH2+])NP(=O)([O-])[O-]
- H2O (WATER; mnx:WATER), H2O, charge 0, SMILES [H]O[H]
EC numbers: 3.9.1.1 (phosphoamidase)

The same reaction in each source database:
- KEGG R01882 (N-phosphocreatine hydrolase): Phosphocreatine + H2O <=> Creatine + Orthophosphate
- MetaCyc PHOSPHOAMIDASE-RXN: H2O + Nomega-phosphocreatine => phosphate + creatine
- Rhea 12977: N-phosphocreatine + H2O = creatine + phosphate
- ModelSEED rxn01372 (N-Phosphocreatine hydrolase; R01882; creatine phosphatase; phosphamide hydrolase; phosphoamidase): H2O + Phosphocreatine = Phosphate + Creatine
